SLC37A3: innate immunity interactions
Curated in InnateDB. Organism: Homo sapiens.

FOXJ1 interacts with SLC37A3 (physical association). two hybrid, PMID 21988832